Primary pancreatic cancer recruits fibroblasts to become cancer associated fibroblasts (CAFs)
Pancreatic Cancer Associated Fibroblasts (CAF): Under-Explored Target for Pancreatic Cancer Treatment. Jeffrey Norton, et al. Cancers (Basel). 2020 May;12(5):1347. PMC7281461, F2

Primary pancreatic cancer recruits fibroblasts to become cancer associated fibroblasts (CAFs). Tumor cells with CAFs invade the portal vein and metastasize to the liver. In order to establish a focus in the liver, Kupffer cells secrete transforming growth factor-beta (TGF-beta) that recruits and activates hepatic stellate cells to become CAFs. Strategies to treat pancreatic cancer through CAFs include inhibitors of the hedgehog pathway, hyaluronidase, tyrosine kinase, and inhibitors of CAF recruitment. miRNAs are a potentially useful strategy because such tools can inhibit multiple pathways, simultaneously. Nab-Paclitaxel has been shown to target pancreatic cancer CAFs. AMD3100, a CXCL12 chemokine receptor inhibitor, shows improved immune response/immunotherapy response to pancreatic cancer—CXCL12 is secreted by CAFs.

Text mining of the figure suggests these Homo sapiens genes: ATIC, DKK3, FAP, ANXA6
Text mining of the figure suggests these Mus musculus genes: Atic, Dkk3, Fap, Anxa6, Cxcl12, Loca1
